N-Acetyl-beta-D-mannosaminuronosyl-(1->4)-N-acetyl-alpha-D-glucosaminyl-diphospho-ditrans,octacis-undecaprenol (cpd31143) in ModelSEED biochemistry

formula C71H113N2O18P2, charge -3, mass 1346.7698; SMILES CC(=O)N[C@@H]1[C@H](O[C@H]2[C@H](O)[C@@H](NC(C)=O)[C@@H](OP(=O)([O-])OP(=O)([O-])OC/C=C(/C)CC/C=C(/C)CC/C=C(/C)CC/C=C(/C)CC/C=C(/C)CC/C=C(/C)CC/C=C(/C)CC/C=C(/C)CC/C=C(\C)CC/C=C(\C)CCC=C(C)C)O[C@@H]2CO)O[C@H](C(=O)[O-])[C@@H](O)[C@@H]1O; InChIKey IGGGNUSEBUZFTR-YETNCWQZSA-K

Synonyms: 2-acetamido-2-deoxy-beta-D-mannopyranuronosyl-(1->4)-2-acetamido-2-deoxy-1-O-{[({[(2Z,6Z,10Z,14Z,18Z,22Z,26Z,30Z,34E,38E)-3,7,11,15,19,23,27,31,35,39,43-undecamethyltetratetraconta-2,6,10,14,18,22,26,30,34,38,42-undecaen-1-yl]oxy}phosphinato)oxy]phosphinato}-alpha-D-glucopyranose; C55-PP-GlcNAc-ManNAcA(3-); Lipid II; ManNAcA-GlcNAc-PP-lipid(3-); ManNAcA-GlcNAc-pyrophosphorylundecaprenol(3-); N-acetyl-beta-D-mannosaminouronyl-(1->4)-N-acetyl-alpha-D-glucosaminyl-diphospho-di-trans,octa-cis-undecaprenol(3-); N-acetyl-glucosaminyl-N-acetyl-mannosaminuronate undecaprenyl pyrophosphate(3-); Und-PP-GlcNAc-ManNAcA

KEGG C20497; ChEBI 61495

Formed in:
- Undecaprenyl diphospho N-acetyl-glucosamine + UDP-N-acetyl-D-mannosaminouronate <=> UDP + H+ + N-Acetyl-beta-D-mannosaminuronosyl-(1->4)-N-acetyl-alpha-D-glucosaminyl-diphospho-ditrans,octacis-undecaprenol (rxn39465)
- Undecaprenyl diphospho N-acetyl-glucosamine + UDP-N-acetyl-beta-D-mannosaminouronate <=> UDP + H+ + N-Acetyl-beta-D-mannosaminuronosyl-(1->4)-N-acetyl-alpha-D-glucosaminyl-diphospho-ditrans,octacis-undecaprenol (rxn49822)
Consumed in:
- dTDP-4-acetamido-4,6-dideoxy-D-galactose + N-Acetyl-beta-D-mannosaminuronosyl-(1->4)-N-acetyl-alpha-D-glucosaminyl-diphospho-ditrans,octacis-undecaprenol <=> H+ + dTDP + 4-Acetamido-4,6-dideoxy-alpha-D-galactosyl-(1->4)-N-acetyl-beta-D-mannosaminuronosyl-(1->4)-N-acetyl-alpha-D-glucosaminyl-diphospho-ditrans,octacis-undecaprenol (rxn40141)
- dTDP-4-acetamido-4,6-dideoxy-D-galactose + N-Acetyl-beta-D-mannosaminuronosyl-(1->4)-N-acetyl-alpha-D-glucosaminyl-diphospho-ditrans,octacis-undecaprenol <=> H+ + dTDP + Undecaprenyl-diphospho N-acetylglucosamine-N-acetylmannosaminuronate-N-acetamido-4,6-dideoxy-D-galactose (rxn49842)